Epidermal Growth Factor Receptor-Targeted Neoantigen Peptide Vaccination for the Treatment of Non-Small Cell Lung Cancer and Glioblastoma
Epidermal Growth Factor Receptor-Targeted Neoantigen Peptide Vaccination for the Treatment of Non-Small Cell Lung Cancer and Glioblastoma. Fenge Li, et al. Vaccines (Basel). 2023 Sep;11(9):1460. PMC10534925, F3

Mechanism of neoantigen-induced CD8+ T cell-mediated antitumor immunity. (A) Neoantigens are processed and presented by MHC-I molecules on the cell surface of dendritic cells (DC) and subsequently recognized by the T cell receptor (TCR) of T cells along with the co-receptor CD8. The TCR-MHC-neoantigen interaction, together with the co-stimulation mediated by the interaction between CD28 and CD80/86, induces the activation, expansion and differentiation of antigen-specific effector CD8+ T cells. (B) Activated effector CD8+ T cells recognize tumor cells presenting these neoantigens by TCR and attack the tumor cells by perforin and granzyme B-mediated cytolysis, Fas/FasL pathway and cytokines (e.g., IFN-γ and TNF-α) release, which promotes the eradication of tumor cells.

Candidate Homo sapiens genes, from OCR of the figure and alias matching: CD80, CD86, CD28, FAS
